Response to metal ions

Organism: Homo sapiens
Source: Reactome R-HSA-5660526; GO: response to metal ion (GO:0010038)

Part of: Cellular responses to stimuli
Child pathways:
- MTF1 activates gene expression (followed by: Metallothioneins bind metals)
- Metallothioneins bind metals

Though metals such as zinc, copper, and iron are required as cofactors for cellular enzymes they can also catalyze damaging metal substitution or unspecific redox reactions if they are not sequestered. The transcription factor MTF1 directs the major cellular response to zinc, cadmium, and copper. MTF1 activates gene expression to up-regulate genes encoding proteins, such as metallothioneins and glutamate-cysteine ligase (GCLC), involved in sequestering metals. MTF1 represses gene expression to down-regulate genes encoding transporters that import the metals into the cell (reviewed in Laity and Andrews 2007, Jackson et al. 2008, Günther et al. 2012, Dong et al. 2015). During activation MTF1 in the cytosol binds zinc ions and is translocated into the nucleus, where it binds metal response elements in the promoters of target genes. Activation of MTF1 by cadmium and copper appears to be indirect as these metals displace zinc from metallothioneins and the displaced zinc then binds MTF1.
Metallothioneins bind metals and participate in detoxifying heavy metals, storing and transporting zinc, and redox biochemistry.
References, PMID: 19021537, 17462582, 22289350, 25405524

Participating genes (sub-pathways included) (14): CSRP1, MT1A, MT1B, MT1E, MT1F, MT1G, MT1H, MT1M, MT1X, MT2A, MT3, MT4, MTF1, SNCB